Synthesis of the monomethyl branched-chain fatty acid C17ISO is necessary to initiate L1 growth and development
To Grow or Not to Grow: Nutritional Control of Development During Caenorhabditis elegans L1 Arrest. L. Ryan Baugh. Genetics. 2013 Jul;194(3):539-555. PMC3697962, F3

Synthesis of the monomethyl branched-chain fatty acid C17ISO is necessary to initiate L1 growth and development. Catabolism of essential, branched-chain amino acids produces the precursors of C15ISO, which is converted into C17ISO by the polyunsaturated fatty acid elongases ELO-5 and ELO-6. The pathway depicted for C15ISO synthesis is incomplete.

Automatic matches of the figure's words to Caenorhabditis elegans gene names (unchecked): fasn-1, elo-5, elo-6
